Curated chemical-gene interactions, Comparative Toxicogenomics Database (part 9 of 12)
Organism: Rattus norvegicus

- [bisphenol A co-treated with the compound] results in increased expression of SETD4 mRNA (PMID 26496021)
- [estradiol 3-benzoate co-treated with [the compound co-treated with Estradiol]] results in increased expression of SFRP4 mRNA (PMID 32741896)
- [estradiol 3-benzoate co-treated with [the compound co-treated with Estradiol]] results in decreased expression of SFT2D2 mRNA (PMID 32741896)
- [bisphenol A co-treated with the compound] results in increased expression of SFXN2 mRNA (PMID 26496021)
- the compound inhibits the reaction [Dexamethasone results in decreased expression of SFXN5 mRNA] (PMID 20032058)
- [bisphenol A co-treated with the compound] results in decreased expression of SGCA mRNA (PMID 26496021)
- the compound inhibits the reaction [Dexamethasone results in increased expression of SGMS1 mRNA] (PMID 20032058)
- [estradiol 3-benzoate co-treated with [the compound co-treated with Estradiol]] results in increased expression of SGO1 mRNA (PMID 32741896)
- [estradiol 3-benzoate co-treated with [the compound co-treated with Estradiol]] results in increased expression of SGO2 mRNA (PMID 32741896)
- [estradiol 3-benzoate co-treated with [the compound co-treated with Estradiol]] results in increased expression of SH2D1A mRNA (PMID 32741896)
- [estradiol 3-benzoate co-treated with [the compound co-treated with Estradiol]] results in increased expression of SH2D3C mRNA (PMID 32741896)
- [bisphenol A co-treated with the compound] results in decreased expression of SH3BGRL3 mRNA (PMID 26496021)
- [estradiol 3-benzoate co-treated with [the compound co-treated with Estradiol]] results in decreased expression of SH3BP1 mRNA (PMID 32741896)
- [bisphenol A co-treated with the compound] results in increased expression of SH3YL1 mRNA (PMID 26496021)
- [estradiol 3-benzoate co-treated with [the compound co-treated with Estradiol]] results in increased expression of SHANK3 mRNA (PMID 32741896)
- [estradiol 3-benzoate co-treated with [the compound co-treated with Estradiol]] results in increased expression of SHCBP1 mRNA (PMID 32741896)
- [estradiol 3-benzoate co-treated with [the compound co-treated with Estradiol]] results in decreased expression of SHROOM1 mRNA (PMID 32741896)
- [estradiol 3-benzoate co-treated with [the compound co-treated with Estradiol]] results in increased expression of SIGLEC1 mRNA (PMID 32741896)
- [the compound co-treated with Estradiol] results in increased expression of SIGLEC10 mRNA (PMID 32741896)
- [estradiol 3-benzoate co-treated with [the compound co-treated with Estradiol]] results in increased expression of SIGLEC5 mRNA (PMID 32741896)
- [bisphenol A co-treated with the compound] results in decreased expression of SIM2 mRNA (PMID 26496021)
- [estradiol 3-benzoate co-treated with [the compound co-treated with Estradiol]] results in increased expression of SIRPD mRNA (PMID 32741896)
- [estradiol 3-benzoate co-treated with [the compound co-treated with Estradiol]] results in increased expression of SIT1 mRNA (PMID 32741896)
- [estradiol 3-benzoate co-treated with [the compound co-treated with Estradiol]] results in increased expression of SLA mRNA (PMID 32741896)
- [estradiol 3-benzoate co-treated with [the compound co-treated with Estradiol]] results in increased expression of SLA2 mRNA (PMID 32741896)
- [estradiol 3-benzoate co-treated with [the compound co-treated with Estradiol]] results in increased expression of SLAMF7 mRNA (PMID 32741896)
- [estradiol 3-benzoate co-treated with [the compound co-treated with Estradiol]] results in increased expression of SLAMF8 mRNA (PMID 32741896)
- [estradiol 3-benzoate co-treated with [the compound co-treated with Estradiol]] results in increased expression of SLAMF9 mRNA (PMID 32741896)
- [estradiol 3-benzoate co-treated with [the compound co-treated with Estradiol]] results in increased expression of SLC11A1 mRNA (PMID 32741896)
- [bisphenol A co-treated with the compound] results in increased expression of SLC11A2 mRNA (PMID 26496021)
- [estradiol 3-benzoate co-treated with [the compound co-treated with Estradiol]] results in increased expression of SLC13A2 mRNA (PMID 32741896)
- [estradiol 3-benzoate co-treated with [the compound co-treated with Estradiol]] results in increased expression of SLC13A3 mRNA (PMID 32741896)
- [bisphenol A co-treated with the compound] results in decreased expression of SLC15A2 mRNA (PMID 26496021)
- [estradiol 3-benzoate co-treated with [the compound co-treated with Estradiol]] results in increased expression of SLC15A3 mRNA (PMID 32741896)
- the compound inhibits the reaction [Dexamethasone results in increased expression of SLC15A4 mRNA] (PMID 20032058)
- [estradiol 3-benzoate co-treated with [the compound co-treated with Estradiol]] results in increased expression of SLC16A1 mRNA (PMID 32741896)
- [the compound co-treated with Estradiol] results in increased expression of SLC18A1 mRNA (PMID 32741896)
- [bisphenol A co-treated with the compound] results in increased expression of SLC19A3 mRNA (PMID 26496021)
- the compound inhibits the reaction [SLC22A2 protein results in increased uptake of Tetraethylammonium] (PMID 9830022)
- the compound inhibits the reaction [SLC22A3 protein results in increased uptake of Tetraethylammonium] (PMID 9830022)
- the compound inhibits the reaction [Dexamethasone results in increased expression of SLC22A4 mRNA] (PMID 20032058)
- [bisphenol A co-treated with the compound] results in increased expression of SLC25A35 mRNA (PMID 26496021)
- [bisphenol A co-treated with the compound] results in increased expression of SLC25A37 mRNA (PMID 26496021)
- [estradiol 3-benzoate co-treated with [the compound co-treated with Estradiol]] results in increased expression of SLC26A10 mRNA (PMID 32741896)
- [bisphenol A co-treated with the compound] results in decreased expression of SLC26A3 mRNA (PMID 26496021)
- [estradiol 3-benzoate co-treated with [the compound co-treated with Estradiol]] results in increased expression of SLC28A2 mRNA (PMID 32741896)
- the compound inhibits the reaction [Dexamethasone results in increased expression of SLC28A2 mRNA] (PMID 20032058)
- the compound inhibits the reaction [Dexamethasone results in increased expression of SLC2A5 mRNA] (PMID 20032058)
- [estradiol 3-benzoate co-treated with [the compound co-treated with Estradiol]] results in increased expression of SLC2A6 mRNA (PMID 32741896)
- [the compound co-treated with Estradiol] results in increased expression of SLC30A10 mRNA (PMID 32741896)
- the compound inhibits the reaction [Dexamethasone results in increased expression of SLC30A2 mRNA] (PMID 20032058)
- [the compound co-treated with Estradiol] results in decreased expression of SLC37A2 mRNA (PMID 32741896)
- [estradiol 3-benzoate co-treated with [the compound co-treated with Estradiol]] results in decreased expression of SLC38A11 mRNA (PMID 32741896)
- [estradiol 3-benzoate co-treated with [the compound co-treated with Estradiol]] results in increased expression of SLC38A5 mRNA (PMID 32741896)
- [bisphenol A co-treated with the compound] results in increased expression of SLC39A10 mRNA (PMID 26496021)
- [estradiol 3-benzoate co-treated with [the compound co-treated with Estradiol]] results in decreased expression of SLC39A10 mRNA (PMID 32741896)
- [bisphenol A co-treated with the compound] results in increased expression of SLC39A14 mRNA (PMID 26496021)
- [the compound co-treated with Estradiol] results in increased expression of SLC39A2 mRNA (PMID 32741896)
- [estradiol 3-benzoate co-treated with [the compound co-treated with Estradiol]] results in increased expression of SLC39A8 mRNA (PMID 32741896)
- [bisphenol A co-treated with the compound] results in increased expression of SLC46A1 mRNA (PMID 26496021)
- [estradiol 3-benzoate co-treated with [the compound co-treated with Estradiol]] results in increased expression of SLC47A1 mRNA (PMID 32741896)
- the compound inhibits the reaction [Dexamethasone results in decreased expression of SLC4A1 mRNA] (PMID 20032058)
- [estradiol 3-benzoate co-treated with [the compound co-treated with Estradiol]] results in increased expression of SLC4A4 mRNA (PMID 32741896)
- [bisphenol A co-treated with the compound] results in increased expression of SLC5A3 mRNA (PMID 26496021)
- [the compound co-treated with Estradiol] results in increased expression of SLC5A8 mRNA (PMID 32741896)
- [estradiol 3-benzoate co-treated with [the compound co-treated with Estradiol]] results in increased expression of SLC6A12 mRNA (PMID 32741896)
- [estradiol 3-benzoate co-treated with [the compound co-treated with Estradiol]] results in increased expression of SLC6A14 mRNA (PMID 32741896)
- [estradiol 3-benzoate co-treated with [the compound co-treated with Estradiol]] results in increased expression of SLC6A6 mRNA (PMID 32741896)
- the compound inhibits the reaction [Dexamethasone results in increased expression of SLC7A6 mRNA] (PMID 20032058)
- [estradiol 3-benzoate co-treated with [the compound co-treated with Estradiol]] results in increased expression of SLC7A7 mRNA (PMID 32741896)
- [bisphenol A co-treated with the compound] results in increased expression of SLC7A8 mRNA (PMID 26496021)
- [bisphenol A co-treated with the compound] results in increased expression of SLC9A7 mRNA (PMID 26496021)
- the compound inhibits the reaction [Dexamethasone results in decreased expression of SLCO1B3 mRNA] (PMID 20032058)
- [estradiol 3-benzoate co-treated with [the compound co-treated with Estradiol]] results in increased expression of SLFN1 mRNA (PMID 32741896)
- [estradiol 3-benzoate co-treated with [the compound co-treated with Estradiol]] results in increased expression of SLFN13 mRNA (PMID 32741896)
- [estradiol 3-benzoate co-treated with [the compound co-treated with Estradiol]] results in increased expression of SLFN4 mRNA (PMID 32741896)
- [estradiol 3-benzoate co-treated with [the compound co-treated with Estradiol]] results in increased expression of SLIT1 mRNA (PMID 32741896)
- [estradiol 3-benzoate co-treated with [the compound co-treated with Estradiol]] results in increased expression of SLPI-PS1 mRNA (PMID 32741896)
- [bisphenol A co-treated with the compound] results in increased expression of SLX4 mRNA (PMID 26496021)
- [estradiol 3-benzoate co-treated with [the compound co-treated with Estradiol]] results in increased expression of SMIM5 mRNA (PMID 32741896)
- the compound inhibits the reaction [Dexamethasone results in decreased expression of SMOC2 mRNA] (PMID 20032058)
- [bisphenol A co-treated with the compound] results in decreased expression of SMPDL3A mRNA (PMID 26496021)
- [estradiol 3-benzoate co-treated with [the compound co-treated with Estradiol]] results in increased expression of SMPDL3A mRNA (PMID 32741896)
- [bisphenol A co-treated with the compound] results in decreased expression of SMURF1 mRNA (PMID 26496021)
- [Methylnitrosourea co-treated with the compound] results in increased expression of SNAI1 mRNA (PMID 25164625)
- Quercetin inhibits the reaction [[Methylnitrosourea co-treated with the compound] results in increased expression of SNAI1 mRNA] (PMID 25164625)
- [Methylnitrosourea co-treated with the compound] results in increased expression of SNAI2 mRNA (PMID 25164625)
- Quercetin inhibits the reaction [[Methylnitrosourea co-treated with the compound] results in increased expression of SNAI2 mRNA] (PMID 25164625)
- [the compound co-treated with Estradiol] results in increased expression of SNCA mRNA (PMID 32741896)
- [estradiol 3-benzoate co-treated with [the compound co-treated with Estradiol]] results in decreased expression of SNTG1 mRNA (PMID 32741896)
- [estradiol 3-benzoate co-treated with [the compound co-treated with Estradiol]] results in increased expression of SNX10 mRNA (PMID 32741896)
- [estradiol 3-benzoate co-treated with [the compound co-treated with Estradiol]] results in increased expression of SOCS3 mRNA (PMID 32741896)
- Dihydrotestosterone inhibits the reaction [the compound deficiency results in increased expression of SOD2 mRNA] (PMID 20850791)
- the compound inhibits the reaction [the compound deficiency results in increased expression of SOD2 mRNA] (PMID 20850791)
- the compound inhibits the reaction [Dexamethasone results in decreased expression of SOX11 mRNA] (PMID 20032058)
- [bisphenol A co-treated with the compound] results in increased expression of SOX18 mRNA (PMID 26496021)
- [estradiol 3-benzoate co-treated with [the compound co-treated with Estradiol]] results in increased expression of SOX18 mRNA (PMID 32741896)
- [bisphenol A co-treated with the compound] results in decreased expression of SOX21 mRNA (PMID 26496021)
- [bisphenol A co-treated with the compound] results in decreased expression of SOX6 mRNA (PMID 26496021)
- [estradiol 3-benzoate co-treated with [the compound co-treated with Estradiol]] results in increased expression of SPAG5 mRNA (PMID 32741896)
- [bisphenol A co-treated with the compound] results in increased expression of SPART mRNA (PMID 26496021)
- [bisphenol A co-treated with the compound] results in increased expression of SPCS3 mRNA (PMID 26496021)
- [the compound co-treated with Estradiol] results in increased expression of SPEF2 mRNA (PMID 32741896)
- [estradiol 3-benzoate co-treated with [the compound co-treated with Estradiol]] results in increased expression of SPHKAP mRNA (PMID 32741896)
- [estradiol 3-benzoate co-treated with [the compound co-treated with Estradiol]] results in increased expression of SPI1 mRNA (PMID 32741896)
- [bisphenol A co-treated with the compound] results in decreased expression of SPIB mRNA (PMID 26496021)
- [estradiol 3-benzoate co-treated with [the compound co-treated with Estradiol]] results in increased expression of SPIB mRNA (PMID 32741896)
- [estradiol 3-benzoate co-treated with [the compound co-treated with Estradiol]] results in decreased expression of SPINK5 mRNA (PMID 32741896)
- [estradiol 3-benzoate co-treated with [the compound co-treated with Estradiol]] results in increased expression of SPON1 mRNA (PMID 32741896)
- the compound inhibits the reaction [Dexamethasone results in decreased expression of SPON1 mRNA] (PMID 20032058)
- [estradiol 3-benzoate co-treated with [the compound co-treated with Estradiol]] results in increased expression of SPP1 mRNA (PMID 32741896)
- [estradiol 3-benzoate co-treated with [the compound co-treated with Estradiol]] results in increased expression of SPRR1A mRNA (PMID 32741896)
- [estradiol 3-benzoate co-treated with [the compound co-treated with Estradiol]] results in increased expression of SPRR2D mRNA (PMID 32741896)
- [estradiol 3-benzoate co-treated with [the compound co-treated with Estradiol]] results in decreased expression of SPTB mRNA (PMID 32741896)
- [bisphenol A co-treated with the compound] results in increased expression of SPTLC3 mRNA (PMID 26496021)
- [the compound co-treated with Estradiol] results in increased expression of SPX mRNA (PMID 32741896)
- hydroxyflutamide inhibits the reaction [the compound results in increased phosphorylation of SRC protein] (PMID 26437446)
- the compound results in increased phosphorylation of and results in increased activity of SRC protein (PMID 17272394)
- SRD5A1 protein results in increased metabolism of the compound (PMID 28535922)
- [SRD5A1 protein results in increased metabolism of the compound] which results in increased chemical synthesis of Dihydrotestosterone (PMID 28535922)
- Resveratrol inhibits the reaction [the compound results in increased expression of SRD5A2 mRNA] (PMID 25714330)
- [estradiol 3-benzoate co-treated with [the compound co-treated with Estradiol]] results in increased expression of SRGN mRNA (PMID 32741896)
- [estradiol 3-benzoate co-treated with [the compound co-treated with Estradiol]] results in increased expression of SRMS mRNA (PMID 32741896)
- [estradiol 3-benzoate co-treated with [the compound co-treated with Estradiol]] results in increased expression of SRPK3 mRNA (PMID 32741896)
- [estradiol 3-benzoate co-treated with [the compound co-treated with Estradiol]] results in increased expression of SRXN1 mRNA (PMID 32741896)
- [bisphenol A co-treated with the compound] results in increased expression of SSR2 mRNA (PMID 26496021)
- [estradiol 3-benzoate co-treated with [the compound co-treated with Estradiol]] results in increased expression of ST18 mRNA (PMID 32741896)
- [estradiol 3-benzoate co-treated with [the compound co-treated with Estradiol]] results in increased expression of ST3GAL1 mRNA (PMID 32741896)
- the compound inhibits the reaction [Dexamethasone results in increased expression of ST3GAL2 mRNA] (PMID 20032058)
- [estradiol 3-benzoate co-treated with [the compound co-treated with Estradiol]] results in increased expression of ST8SIA4 mRNA (PMID 32741896)
- [estradiol 3-benzoate co-treated with [the compound co-treated with Estradiol]] results in increased expression of STAB1 mRNA (PMID 32741896)
- [bisphenol A co-treated with the compound] results in decreased expression of STAC mRNA (PMID 26496021)
- [bisphenol A results in increased expression of STAR mRNA] which affects the abundance of the compound (PMID 18191889)
- [estradiol 3-benzoate co-treated with [the compound co-treated with Estradiol]] results in increased expression of STAT1 mRNA (PMID 32741896)
- cinnamaldehyde inhibits the reaction [the compound results in increased expression of STAT3 protein modified form] (PMID 32628957)
- [bisphenol A co-treated with the compound] results in increased expression of STAT5A mRNA (PMID 26496021)
- [bisphenol A co-treated with the compound] results in increased expression of STC2 mRNA (PMID 26496021)
- [estradiol 3-benzoate co-treated with [the compound co-treated with Estradiol]] results in increased expression of STEAP4 mRNA (PMID 32741896)
- [estradiol 3-benzoate co-treated with [the compound co-treated with Estradiol]] results in increased expression of STFA2 mRNA (PMID 32741896)
- [bisphenol A co-treated with the compound] results in decreased expression of STFA2L2 mRNA (PMID 26496021)
- [estradiol 3-benzoate co-treated with [the compound co-treated with Estradiol]] results in increased expression of STFA2L2 mRNA (PMID 32741896)
- [bisphenol A co-treated with the compound] results in increased expression of STIMATE mRNA (PMID 26496021)
- [estradiol 3-benzoate co-treated with [the compound co-treated with Estradiol]] results in increased expression of STK10 mRNA (PMID 32741896)
- [bisphenol A co-treated with the compound] results in increased expression of STK38 mRNA (PMID 26496021)
- [bisphenol A co-treated with the compound] results in increased expression of STMN3 mRNA (PMID 26496021)
- [estradiol 3-benzoate co-treated with [the compound co-treated with Estradiol]] results in decreased expression of STON1 mRNA (PMID 32741896)
- [estradiol 3-benzoate co-treated with [the compound co-treated with Estradiol]] results in increased expression of STRIP2 mRNA (PMID 32741896)
- [estradiol 3-benzoate co-treated with [the compound co-treated with Estradiol]] results in increased expression of STX11 mRNA (PMID 32741896)
- [the compound co-treated with Estradiol] results in increased expression of STX19 mRNA (PMID 32741896)
- [estradiol 3-benzoate co-treated with [the compound co-treated with Estradiol]] results in increased expression of STYK1 mRNA (PMID 32741896)
- [bisphenol A co-treated with the compound] results in increased expression of STYXL1 mRNA (PMID 26496021)
- [bisphenol A co-treated with the compound] results in decreased expression of SULF1 mRNA (PMID 26496021)
- [estradiol 3-benzoate co-treated with [the compound co-treated with Estradiol]] results in increased expression of SULF2 mRNA (PMID 32741896)
- [bisphenol A co-treated with the compound] results in increased expression of SURF1 mRNA (PMID 26496021)
- [the compound co-treated with Estradiol] results in increased expression of SUSD1 mRNA (PMID 32741896)
- [bisphenol A co-treated with the compound] results in decreased expression of SUSD2 mRNA (PMID 26496021)
- [bisphenol A co-treated with the compound] results in increased expression of SVS3A mRNA (PMID 26496021)
- [the compound co-treated with Estradiol] results in increased expression of SYN1 mRNA (PMID 32741896)
- [bisphenol A co-treated with the compound] results in increased expression of SYNGR4 mRNA (PMID 26496021)
- [bisphenol A co-treated with the compound] results in decreased expression of SYNPO2L mRNA (PMID 26496021)
- the compound inhibits the reaction [Dexamethasone results in decreased expression of SYNPR mRNA] (PMID 20032058)
- [bisphenol A co-treated with the compound] results in decreased expression of SYT1 mRNA (PMID 26496021)
- [bisphenol A co-treated with the compound] results in decreased expression of SYT17 mRNA (PMID 26496021)
- [estradiol 3-benzoate co-treated with [the compound co-treated with Estradiol]] results in decreased expression of SYT7 mRNA (PMID 32741896)
- [estradiol 3-benzoate co-treated with [the compound co-treated with Estradiol]] results in increased expression of SYT8 mRNA (PMID 32741896)
- [the compound co-treated with Estradiol] results in increased expression of TAAR1 mRNA (PMID 32741896)
- [estradiol 3-benzoate co-treated with [the compound co-treated with Estradiol]] results in increased expression of TAC4 mRNA (PMID 32741896)
- [estradiol 3-benzoate co-treated with [the compound co-treated with Estradiol]] results in increased expression of TACC3 mRNA (PMID 32741896)
- [bisphenol A co-treated with the compound] results in increased expression of TACR1 mRNA (PMID 26496021)
- [estradiol 3-benzoate co-treated with [the compound co-treated with Estradiol]] results in increased expression of TACR1 mRNA (PMID 32741896)
- [estradiol 3-benzoate co-treated with [the compound co-treated with Estradiol]] results in increased expression of TAP1 mRNA (PMID 32741896)
- [estradiol 3-benzoate co-treated with [the compound co-treated with Estradiol]] results in decreased expression of TBC1D8B mRNA (PMID 32741896)
- the compound inhibits the reaction [Dexamethasone results in decreased expression of TBX3 mRNA] (PMID 20032058)
- [estradiol 3-benzoate co-treated with [the compound co-treated with Estradiol]] results in increased expression of TBXAS1 mRNA (PMID 32741896)
- [bisphenol A co-treated with the compound] results in increased expression of TCF23 mRNA (PMID 26496021)
- [bisphenol A co-treated with the compound] results in increased expression of TCF7L2 mRNA (PMID 26496021)
- [bisphenol A co-treated with the compound] results in increased expression of TECRL2 mRNA (PMID 26496021)
- [bisphenol A co-treated with the compound] results in increased expression of TEDDM3 mRNA (PMID 26496021)
- [bisphenol A co-treated with the compound] results in decreased expression of TENM2 mRNA (PMID 26496021)
- [bisphenol A co-treated with the compound] results in increased expression of TENT5C mRNA (PMID 26496021)
- [estradiol 3-benzoate co-treated with [the compound co-treated with Estradiol]] results in increased expression of TF mRNA (PMID 32741896)
- Probenecid inhibits the reaction [the compound results in increased expression of TGFA protein] (PMID 37352135)
- [estradiol 3-benzoate co-treated with [the compound co-treated with Estradiol]] results in increased expression of TGFB2 mRNA (PMID 32741896)
- [estradiol 3-benzoate co-treated with [the compound co-treated with Estradiol]] results in increased expression of TGFBI mRNA (PMID 32741896)
- [bisphenol A co-treated with the compound] results in decreased expression of TGM4 mRNA (PMID 26496021)
- [estradiol 3-benzoate co-treated with [the compound co-treated with Estradiol]] results in increased expression of THBS2 mRNA (PMID 32741896)
- [estradiol 3-benzoate co-treated with [the compound co-treated with Estradiol]] results in decreased expression of THEM5 mRNA (PMID 32741896)
- [bisphenol A co-treated with the compound] results in increased expression of THRSP mRNA (PMID 26496021)
- [estradiol 3-benzoate co-treated with [the compound co-treated with Estradiol]] results in increased expression of TICAM2 mRNA (PMID 32741896)
- [estradiol 3-benzoate co-treated with [the compound co-treated with Estradiol]] results in increased expression of TICRR mRNA (PMID 32741896)
- [estradiol 3-benzoate co-treated with [the compound co-treated with Estradiol]] results in increased expression of TIFAB mRNA (PMID 32741896)
- the compound inhibits the reaction [Dexamethasone results in increased expression of TIGD3 mRNA] (PMID 20032058)
- [estradiol 3-benzoate co-treated with [the compound co-treated with Estradiol]] results in increased expression of TIMD4 mRNA (PMID 32741896)
- [estradiol 3-benzoate co-treated with [the compound co-treated with Estradiol]] results in increased expression of TIMP1 mRNA (PMID 32741896)
- the compound inhibits the reaction [Dexamethasone results in decreased expression of TIMP2 mRNA] (PMID 20032058)
- the compound inhibits the reaction [Dexamethasone results in increased expression of TINAGL1 mRNA] (PMID 20032058)
- [bisphenol A co-treated with the compound] results in increased expression of TIPARP mRNA (PMID 26496021)
- the compound inhibits the reaction [Dexamethasone results in decreased expression of TJAP1 mRNA] (PMID 20032058)
- [estradiol 3-benzoate co-treated with [the compound co-treated with Estradiol]] results in decreased expression of TLE6 mRNA (PMID 32741896)
- [estradiol 3-benzoate co-treated with [the compound co-treated with Estradiol]] results in decreased expression of TLN2 mRNA (PMID 32741896)
- [estradiol 3-benzoate co-treated with [the compound co-treated with Estradiol]] results in increased expression of TLR1 mRNA (PMID 32741896)
- [estradiol 3-benzoate co-treated with [the compound co-treated with Estradiol]] results in increased expression of TLR10 mRNA (PMID 32741896)
- [estradiol 3-benzoate co-treated with [the compound co-treated with Estradiol]] results in increased expression of TLR12 mRNA (PMID 32741896)
- [estradiol 3-benzoate co-treated with [the compound co-treated with Estradiol]] results in increased expression of TLR13 mRNA (PMID 32741896)
- [the compound co-treated with Estradiol] results in increased expression of TLR6 mRNA (PMID 32741896)
- [estradiol 3-benzoate co-treated with [the compound co-treated with Estradiol]] results in increased expression of TLR7 mRNA (PMID 32741896)
- [bisphenol A co-treated with the compound] results in increased expression of TM2D2 mRNA (PMID 26496021)
- [bisphenol A co-treated with the compound] results in increased expression of TMC3 mRNA (PMID 26496021)
- [estradiol 3-benzoate co-treated with [the compound co-treated with Estradiol]] results in decreased expression of TMC3 mRNA (PMID 32741896)
- [bisphenol A co-treated with the compound] results in increased expression of TMED3 mRNA (PMID 26496021)
- [bisphenol A co-treated with the compound] results in increased expression of TMEFF1 mRNA (PMID 26496021)
- [bisphenol A co-treated with the compound] results in decreased expression of TMEM132E mRNA (PMID 26496021)
- [estradiol 3-benzoate co-treated with [the compound co-treated with Estradiol]] results in increased expression of TMEM156 mRNA (PMID 32741896)
- [estradiol 3-benzoate co-treated with [the compound co-treated with Estradiol]] results in increased expression of TMEM173 mRNA (PMID 32741896)
- [estradiol 3-benzoate co-treated with [the compound co-treated with Estradiol]] results in increased expression of TMEM176A mRNA (PMID 32741896)
- [estradiol 3-benzoate co-treated with [the compound co-treated with Estradiol]] results in increased expression of TMEM176B mRNA (PMID 32741896)
- [estradiol 3-benzoate co-treated with [the compound co-treated with Estradiol]] results in increased expression of TMEM196 mRNA (PMID 32741896)
- [bisphenol A co-treated with the compound] results in increased expression of TMEM208 mRNA (PMID 26496021)
- [bisphenol A co-treated with the compound] results in increased expression of TMEM216 mRNA (PMID 26496021)
- [bisphenol A co-treated with the compound] results in decreased expression of TMEM229B mRNA (PMID 26496021)
- [estradiol 3-benzoate co-treated with [the compound co-treated with Estradiol]] results in increased expression of TMEM235 mRNA (PMID 32741896)
- [bisphenol A co-treated with the compound] results in decreased expression of TMEM255A mRNA (PMID 26496021)
- [bisphenol A co-treated with the compound] results in increased expression of TMEM263 mRNA (PMID 26496021)
- [bisphenol A co-treated with the compound] results in increased expression of TMEM267 mRNA (PMID 26496021)
- [bisphenol A co-treated with the compound] results in increased expression of TMEM278 mRNA (PMID 26496021)
- [estradiol 3-benzoate co-treated with [the compound co-treated with Estradiol]] results in increased expression of TMEM40 mRNA (PMID 32741896)
- [the compound co-treated with Estradiol] results in increased expression of TMEM45B mRNA (PMID 32741896)
- [bisphenol A co-treated with the compound] results in decreased expression of TMEM47 mRNA (PMID 26496021)
- [estradiol 3-benzoate co-treated with [the compound co-treated with Estradiol]] results in increased expression of TMEM63C mRNA (PMID 32741896)

Compound: Testosterone (MeSH D013739)
